One subsystem of OptFlux repository model iCY1106, a genome-scale metabolic model of an organism that the file does not name: 10 reactions and 12 genes.

reaction | equation | compartment | EC | gene rule | PMID
L-asparaginase | H2O + l-asparagine -> ammonia + l-aspartate | cytoplasm | 3.5.1.1 | MA-090-247 | -
glutaminase | H2O + l-glutamine -> ammonia + l-glutamate | cytoplasm | 3.5.1.2 | MA-153-507 | -
carbonate dehydratase | H2O + CO2 -> H+ + hydrogencarbonate | cytoplasm | 4.2.1.1 | (MA-162-134) or (MA-334-149) or (MA-072-296) | -
carbonate dehydratase | H2O + CO2 -> H+ + hydrogencarbonate | extracellular | 4.2.1.1 | (MA-072-296) or (MA-153-531) or (MA-288-8) | -
Aminomethyltransferase | CO2 + s-aminomethyldihydrolipoylprotein <-> glycine + h-protein-lipoyllysine | mitochondrion | 2.1.2.10 | MA-139-354 | -
nitrate reductase (NADPH) | H+ + NADH + nitrate -> H2O + nad+ + nitrite | cytoplasm | 1.7.1.1 | MA-291-2 | -
nitrite reductase [NADPH] | 5 H+ + 3 NADPH + nitrite -> H2O + 3 NADP+ + ammonium hydroxide | cytoplasm | 1.7.1.4 | MA-291-3 | -
spontaneous conversion | ammonium hydroxide <-> H2O + ammonia | cytoplasm | - | - | -
Nitrile aminohydrolase | 2 H2O + nitrile -> ammonia + carboxylate | cytoplasm | 3.5.5.1 | MA-210-310 | -
Nitrile aminohydrolase | 2 H2O + nitrile -> ammonia + carboxylate | extracellular | 3.5.5.1 | MA-297-505 | -

Subsystem: Energy Metabolism:Nitrogen metabolism